membrane-type matrix metalloproteinase-1
EC 3.4.24.80
Class: Hydrolases > Acting on peptide bonds (peptidases) > Metalloendopeptidases
Also called: matrix metalloproteinase 14

Reaction
Endopeptidase activity. Activates progelatinase A by cleavage of the propeptide at Asn37!Leu. Other bonds hydrolysed include Gly35!Ile in the propeptide of collagenase 3, and Asn341!Phe, Asp441!Leu and Gln354!Thr in the aggrecan interglobular domain

Comment
In peptidase family M10, but, unlike most members of the family, is membrane-anchored. Believed to play an important role in the activation of progelatinase A at cell surfaces.

Orthologs
matrix metalloproteinase-14 (membrane-inserted) (MMP14, K07763): human MMP14

History
EC 3.4.24.80 created 2003

References
Itoh Y et al. Homophilic complex formation of MT1-MMP facilitates proMMP-2 activation on the cell surface and promotes tumor cell invasion. EMBO J 20:4782-93 (2001) PMID:11532942
